PIKFYVE (Homo sapiens): relations recorded in Comparative Toxicogenomics Database
Pathway Commons computed the links between genes from records about chemicals. Many just mean that two genes share a chemical or a treatment in the cited papers.

PIKFYVE controls expression of ATF3.
PIKFYVE has its state changed by AQP7 [PMID 11972053, 32406909]; AQP9 [PMID 11972053, 19341753, 32406909]; AS3MT [PMID 28537708, 32406909]; CTSL [PMID 23968587, 32406909]; GSTO1 [PMID 16930657, 32406909]; PNP [PMID 12928150, 19248796, 32406909]; SLCO1B1 [PMID 16479312, 32406909].
PIKFYVE is affected by 4,4'-sulfonyldiphenol [PMID 31601247]; FR900359 [PMID 37730182]; Mercury [PMID 19937285]; Resveratrol [PMID 23557933]; all-trans-retinoic acid [PMID 15498508, 20530235, 23724009]; apilimod [PMID 24600036, 27438886, 28350209, 28403145, 28779020, 30240452 and 3 more]; arsenite(3-) [PMID 32406909]; benzo[a]pyrene [PMID 15034205, 21871943, 22316170]; benzo[a]pyrene diol epoxide I [PMID 19150397]; bisphenol A [PMID 31601247]; caffeine [PMID 35688186]; dimethyl sulfoxide [PMID 24834073]; fulvestrant [PMID 31601247]; hexadecanoic acid [PMID 28073184]; paracetamol [PMID 26690555, 33387578]; perfluorooctane-1-sulfonic acid [PMID 27153767, 37528559]; sodium arsenite [PMID 29301061, 29361514]; sunitinib [PMID 31533062]; tamibarotene [PMID 15498508]; urethane [PMID 28818685]; valproic acid [PMID 23179753, 25979313].
PIKFYVE is in a complex with G3BP1.